COX2 (SGD:S000007281)
Organism: Saccharomyces cerevisiae S288C
Type: Gene Ontology causal activity model

Annotated activities:
- COX2 acts in mitochondrial electron transport, cytochrome c to oxygen [PMID 1331058]
- COX2 acts in aerobic respiration [PMID 224191]
Other statements:
- COX2 (contributes to cytochrome-c oxidase activity) [PMID 7851399]
- COX2 (located in mitochondrion) [PMID 24769239]
- COX2 (part of respiratory chain complex IV) [PMID 1331058]